BRCC (BRCA1/BARD1/BRCC45/BRCC36)
Signalling relations curated in SPIKE. Organism: Homo sapiens.
BRCC not only displays increased association with p53 following DNA damage but also ubiquitinates p53 in vitro

PMID: 14636569

- Complex with members: BRCA1, BRCA2, BABAM2, BRCC3